Category: Extracellular vesicles (part 1 of 2)
Organism: Homo sapiens
Source: Vesiclepedia, vesicle

Members (7302):
2, A1BG, A2M, A2ML1, AACS, AAGAB, AAK1, AAMDC, AAMP, AARS1, AARS2, AASDH, AASDHPPT, AATF, ABAT, ABCA1, ABCA13, ABCA2, ABCA4, ABCA5, ABCA7, ABCB1, ABCB11, ABCB4, ABCB6, ABCB8, ABCC1, ABCC11, ABCC12, ABCC2, ABCC3, ABCC4, ABCC5, ABCD1, ABCD3, ABCE1, ABCF1, ABCF2, ABCF3, ABCG1, ABCG2, ABCG4, ABHD10, ABHD11, ABHD12, ABHD14A, ABHD14B, ABHD17B, ABHD17C, ABHD5
ABI1, ABI2, ABI3, ABI3BP, ABL1, ABLIM3, ABR, ABRACL, ABRAXAS2, ABTB2, ABTB3, ACAA1, ACAA2, ACACA, ACACB, ACAD9, ACADM, ACADS, ACADSB, ACADVL, ACAN, ACAP1, ACAT1, ACAT2, ACBD3, ACBD5, ACBD6, ACBD7, ACE, ACE2, ACKR3, ACLY, ACO1, ACO2, ACOT1, ACOT11, ACOT13, ACOT7, ACOT9, ACOX1, ACOX3, ACP1, ACP2, ACP3, ACP5, ACP6, ACSL1, ACSL3, ACSL4, ACSL5
ACSL6, ACSS2, ACTA1, ACTA2, ACTB, ACTBL2, ACTC1, ACTG1, ACTG2, ACTL6A, ACTL8, ACTN1, ACTN2, ACTN3, ACTN4, ACTR10, ACTR1A, ACTR1B, ACTR2, ACTR3, ACTR3B, ACVR1, ACVR2A, ACY1, ACYP1, ACYP2, ADA, ADAM10, ADAM12, ADAM15, ADAM17, ADAM18, ADAM21, ADAM9, ADAMTS1, ADAMTS12, ADAMTS13, ADAMTS15, ADAMTS16, ADAMTS19, ADAMTS2, ADAMTS3, ADAMTS4, ADAMTS6, ADAMTS7, ADAMTSL3, ADAMTSL4, ADAMTSL5, ADAR, ADAT1
ADCY10, ADCY3, ADCY4, ADCY6, ADCY7, ADCY9, ADD1, ADD3, ADGRA1, ADGRE2, ADGRE5, ADGRF1, ADGRF5, ADGRG1, ADGRG2, ADGRG6, ADGRL2, ADGRL3, ADGRV1, ADH1A, ADH1B, ADH1C, ADH5, ADH6, ADI1, ADIPOR1, ADIPOR2, ADIRF, ADISSP, ADK, ADNP, ADO, ADPGK, ADPRS, ADRA1D, ADRA2A, ADRB2, ADRM1, ADSL, ADSS2, AEBP1, AFAP1L1, AFAP1L2, AFDN, AFF4, AFG2A, AFG2B, AFG3L2, AFM, AFP
AGA, AGFG1, AGK, AGL, AGO2, AGPAT1, AGPAT5, AGPS, AGR2, AGR3, AGRN, AGT, AGTRAP, AHCY, AHCYL1, AHCYL2, AHNAK, AHNAK2, AHR, AHSA1, AHSG, AIDA, AIF1, AIF1L, AIFM1, AIFM2, AIMP1, AIMP2, AIP, AIRIM, AJUBA, AK1, AK2, AK3, AK4, AKAP1, AKAP11, AKAP12, AKAP13, AKAP14, AKAP17A, AKAP9, AKIRIN2, AKR1A1, AKR1B1, AKR1B10, AKR1B15, AKR1C1, AKR1C2, AKR1C3
AKR1C4, AKR1D1, AKR1E2, AKR7A2, AKR7A3, AKR7L, AKT1, AKT1S1, AKT2, ALAD, ALB, ALCAM, ALDH16A1, ALDH18A1, ALDH1A1, ALDH1A2, ALDH1A3, ALDH1B1, ALDH1L1, ALDH1L2, ALDH2, ALDH3A1, ALDH3A2, ALDH3B1, ALDH4A1, ALDH5A1, ALDH7A1, ALDH8A1, ALDH9A1, ALDOA, ALDOB, ALDOC, ALG1, ALG13, ALG14, ALG2, ALG3, ALG5, ALG8, ALK, ALKAL1, ALKAL2, ALKBH5, ALOX12, ALOX12B, ALOX15, ALPG, ALPI, ALPK3, ALPL
ALPP, ALS2, ALYREF, AMACR, AMBP, AMDHD2, AMIGO2, AMMECR1, AMOT, AMPD2, AMPD3, AMY1A, AMY1B, AMY1C, AMY2A, ANAPC1, ANAPC10, ANAPC16, ANAPC2, ANAPC4, ANAPC5, ANAPC7, ANG, ANGEL2, ANGPT1, ANGPT4, ANGPTL1, ANGPTL2, ANGPTL4, ANK1, ANK2, ANK3, ANKFY1, ANKH, ANKHD1, ANKIB1, ANKRD12, ANKRD13A, ANKRD18A, ANKRD20A1, ANKRD20A4P, ANKRD22, ANKRD26, ANKRD27, ANKRD28, ANKRD34C, ANKRD36, ANKRD44, ANKRD50, ANKRD61
ANKRD65, ANKUB1, ANKZF1, ANLN, ANO1, ANO10, ANO6, ANP32A, ANP32B, ANP32E, ANPEP, ANTXR1, ANTXR2, ANXA1, ANXA10, ANXA11, ANXA13, ANXA2, ANXA3, ANXA4, ANXA5, ANXA6, ANXA7, ANXA8, ANXA8L1, AOX1, AP1B1, AP1G1, AP1M1, AP1M2, AP1S1, AP1S2, AP1S3, AP2A1, AP2A2, AP2B1, AP2M1, AP2S1, AP3B1, AP3D1, AP3M1, AP3S1, AP3S2, AP5B1, APBB1IP, APC, APC2, APCDD1, APCS, APEH
APEX1, APEX2, APH1A, API5, APIP, APLP1, APLP2, APMAP, APOA1, APOA2, APOA4, APOB, APOBEC3B, APOBEC3C, APOBEC3G, APOBR, APOC1, APOC2, APOC3, APOC4, APOD, APOE, APOH, APOL1, APOL2, APOM, APOO, APOOL, APP, APPL1, APPL2, APRT, AQP1, AQP2, AQP7, AQR, ARAP1, ARCN1, AREG, AREL1, ARF1, ARF3, ARF4, ARF5, ARF6, ARFGAP1, ARFGEF1, ARFGEF2, ARFGEF3, ARFIP1
ARFIP2, ARFRP1, ARG1, ARGLU1, ARHGAP1, ARHGAP12, ARHGAP15, ARHGAP17, ARHGAP18, ARHGAP21, ARHGAP26, ARHGAP27, ARHGAP29, ARHGAP32, ARHGAP35, ARHGAP39, ARHGAP45, ARHGAP5, ARHGAP8, ARHGDIA, ARHGDIB, ARHGEF1, ARHGEF10, ARHGEF10L, ARHGEF12, ARHGEF16, ARHGEF17, ARHGEF18, ARHGEF2, ARHGEF39, ARHGEF40, ARHGEF6, ARHGEF7, ARID1A, ARID5A, ARL1, ARL13B, ARL15, ARL2, ARL2BP, ARL3, ARL4A, ARL4C, ARL6, ARL6IP1, ARL6IP5, ARL8A, ARL8B, ARMC10, ARMC6
ARMC8, ARMC9, ARMT1, ARPC1A, ARPC1B, ARPC2, ARPC3, ARPC4, ARPC5, ARPC5L, ARPIN, ARRB1, ARRB2, ARRDC1, ARRDC3, ARSA, ARSH, ARSI, ARVCF, ASAH1, ASAP2, ASB9, ASCC3, ASF1A, ASF1B, ASH1L, ASH2L, ASIC1, ASIC4, ASL, ASMTL, ASNS, ASPA, ASPH, ASPM, ASPSCR1, ASRGL1, ASS1, ASXL1, ASXL3, ATAD3A, ATAD3B, ATG2A, ATG3, ATG4B, ATG7, ATG9A, ATIC, ATL1, ATL2
ATL3, ATM, ATOH7, ATOSB, ATOX1, ATP10A, ATP10B, ATP11A, ATP11B, ATP11C, ATP12A, ATP13A1, ATP13A3, ATP13A4, ATP1A1, ATP1A2, ATP1A3, ATP1A4, ATP1B1, ATP1B2, ATP1B3, ATP2A1, ATP2A2, ATP2A3, ATP2B1, ATP2B2, ATP2B3, ATP2B4, ATP2C1, ATP4A, ATP4B, ATP5F1A, ATP5F1B, ATP5F1C, ATP5F1D, ATP5F1E, ATP5MC1, ATP5ME, ATP5MF, ATP5MG, ATP5MK, ATP5PB, ATP5PD, ATP5PF, ATP5PO, ATP6AP1, ATP6AP2, ATP6V0A1, ATP6V0A2, ATP6V0A4
ATP6V0C, ATP6V0D1, ATP6V0D2, ATP6V1A, ATP6V1B1, ATP6V1B2, ATP6V1C1, ATP6V1D, ATP6V1E1, ATP6V1F, ATP6V1G1, ATP6V1H, ATP7A, ATP8B1, ATP8B2, ATP8B4, ATP9A, ATP9B, ATPAF2, ATR, ATRN, ATRX, ATXN10, ATXN2L, ATXN7L3B, AUH, AUP1, AURKA, AURKB, AVL9, AXL, AZGP1, AZU1, B2M, B3GALNT1, B3GALT5, B3GALT6, B3GAT3, B3GNT2, B3GNT3, B4GALT1, B4GALT3, B4GALT4, B4GALT5, B4GAT1, BAAT, BABAM1, BABAM2, BACE2, BAG2
BAG3, BAG5, BAG6, BAIAP2, BAIAP2L1, BANF1, BARD1, BASP1, BAX, BAZ1A, BAZ1B, BBOX1, BCAM, BCAP29, BCAP31, BCAS1, BCAS2, BCAT1, BCCIP, BCHE, BCL10, BCL2, BCL2L1, BCL2L12, BCL2L13, BCL9L, BCLAF1, BCR, BCS1L, BDH1, BDH2, BDKRB2, BECN1, BEGAIN, BEST4, BET1, BET1L, BGN, BHLHA15, BHMT, BHMT2, BID, BIN1, BIN3, BIRC5, BIRC6, BLK, BLM, BLMH, BLOC1S1
BLOC1S2, BLOC1S4, BLOC1S6, BLTP1, BLVRA, BLVRB, BMP1, BMP2, BMP2K, BMP4, BMP6, BMP7, BMPR1A, BMPR2, BMX, BNIP2, BNIP3, BNIPL, BOD1L1, BOLA2, BOP1, BPGM, BPI, BPIFA1, BPIFB1, BPIFB4, BPNT1, BPNT2, BPTF, BRAT1, BRCA2, BRCC3, BRD10, BRD3, BRD4, BRD9, BRI3, BRI3BP, BRIP1, BRIX1, BRK1, BROX, BRWD3, BSG, BSN, BSPRY, BST1, BST2, BTAF1, BTF3
BTF3L4, BTG3, BTK, BTN1A1, BTN2A1, BTN2A2, BTN3A1, BTN3A2, BTN3A3, BUB3, BUD23, BUD31, BYSL, BZW1, BZW2, C10orf67, C11orf52, C11orf54, C11orf68, C12orf57, C16orf54, C16orf82, C17orf75, C19orf12, C19orf73, C1QA, C1QB, C1QBP, C1QC, C1QL1, C1QTNF1, C1QTNF3, C1QTNF5, C1QTNF6, C1R, C1RL, C1S, C1orf105, C1orf21, C1orf226, C1orf50, C2, C21orf58, C2CD5, C2orf49, C2orf72, C2orf88, C3, C3orf49, C4A
C4B, C4BPA, C4BPB, C4orf17, C5, C6, C6orf132, C6orf15, C7, C8A, C8B, C8G, C8orf33, C8orf82, C9, CA1, CA12, CA13, CA14, CA2, CA4, CA6, CA9, CAB39, CAB39L, CABYR, CACNA1A, CACNA1B, CACNA1D, CACNA1E, CACNA2D1, CACNA2D2, CACNA2D4, CACYBP, CAD, CADM1, CADM4, CALB1, CALB2, CALCA, CALCB, CALCOCO1, CALCRL, CALD1, CALHM2, CALHM4, CALHM5, CALM1, CALM2, CALM3
CALML3, CALML5, CALR, CALU, CAMK2A, CAMK2B, CAMK2D, CAMK2G, CAMLG, CAMP, CAND1, CAND2, CANT1, CANX, CAP1, CAP2, CAPG, CAPN1, CAPN2, CAPN5, CAPN6, CAPN7, CAPN9, CAPNS1, CAPNS2, CAPRIN1, CAPS, CAPZA1, CAPZA2, CAPZB, CARD10, CARD14, CARD16, CARHSP1, CARM1, CARMIL1, CARMIL2, CARS1, CARS2, CASC3, CASK, CASKIN1, CASP1, CASP14, CASP2, CASP3, CASP4, CASP6, CASP7, CASP8
CASP8AP2, CASQ1, CASQ2, CASR, CAST, CAT, CATSPERD, CAV1, CAV2, CAVIN1, CAVIN2, CAVIN3, CBFB, CBR1, CBR3, CBR4, CBS, CBX1, CBX3, CBX5, CBY1, CC2D1A, CC2D1B, CCAR1, CCAR2, CCBE1, CCDC121, CCDC124, CCDC127, CCDC134, CCDC146, CCDC157, CCDC169, CCDC191, CCDC22, CCDC25, CCDC28A, CCDC30, CCDC47, CCDC50, CCDC54, CCDC57, CCDC6, CCDC63, CCDC66, CCDC7, CCDC73, CCDC80, CCDC87, CCDC88A
CCL20, CCL28, CCL5, CCM2, CCN1, CCN2, CCN3, CCN4, CCN5, CCNB1, CCND2, CCNDBP1, CCNI, CCNL2, CCNY, CCNYL1, CCR1, CCRL2, CCS, CCSER1, CCT2, CCT3, CCT4, CCT5, CCT6A, CCT6B, CCT7, CCT8, CCZ1B, CD101, CD109, CD14, CD151, CD1A, CD1B, CD1C, CD200R1, CD207, CD209, CD22, CD226, CD274, CD276, CD28, CD2AP, CD320, CD33, CD36, CD37, CD38
CD3D, CD3E, CD4, CD40, CD40LG, CD44, CD46, CD47, CD48, CD5, CD53, CD55, CD58, CD59, CD5L, CD6, CD63, CD7, CD70, CD74, CD81, CD82, CD83, CD86, CD8A, CD9, CD99, CD99L2, CDA, CDAN1, CDC123, CDC16, CDC23, CDC27, CDC34, CDC37, CDC42, CDC42BPA, CDC42BPB, CDC42BPG, CDC42SE1, CDC42SE2, CDC45, CDC5L, CDC6, CDC73, CDCA3, CDCA8, CDCP1, CDH1
CDH13, CDH17, CDH2, CDH3, CDH5, CDH6, CDHR2, CDHR5, CDIPT, CDK1, CDK10, CDK11A, CDK12, CDK16, CDK18, CDK2, CDK3, CDK4, CDK5, CDK5RAP3, CDK6, CDK9, CDKN2A, CDKN2AIPNL, CDKN2C, CDO1, CDS2, CDSN, CDV3, CEACAM1, CEACAM5, CEACAM6, CEACAM7, CEACAM8, CEBPZ, CEL, CELA1, CELF1, CELF2, CELSR1, CELSR2, CEMIP, CEMIP2, CENPE, CENPF, CENPK, CENPT, CEP104, CEP135, CEP152
CEP164, CEP170, CEP350, CEP41, CEP55, CEP85L, CEP89, CERS2, CES1, CES2, CES3, CES4A, CES5A, CETN2, CFAP157, CFAP20, CFAP263, CFAP298, CFAP45, CFAP54, CFAP61, CFB, CFD, CFH, CFHR1, CFHR2, CFI, CFL1, CFL2, CFLAR, CFP, CGB1, CGN, CGNL1, CHAC2, CHADL, CHAF1B, CHAMP1, CHAT, CHCHD2, CHCHD3, CHCHD6, CHD1, CHD3, CHD4, CHD5, CHD6, CHD9, CHERP, CHGA
CHGB, CHI3L1, CHID1, CHKA, CHL1, CHLSN, CHMP1A, CHMP1B, CHMP2A, CHMP2B, CHMP3, CHMP4A, CHMP4B, CHMP4C, CHMP5, CHMP6, CHN2, CHORDC1, CHP1, CHPT1, CHRDL1, CHRDL2, CHRFAM7A, CHRNA1, CHRNA4, CHRNB1, CHRND, CHRNG, CHST11, CHST14, CHST4, CHSY3, CHUK, CHURC1, CIAO2A, CIAO2B, CIAPIN1, CIB1, CIC, CIDEA, CILK1, CILP, CILP2, CINP, CIP2A, CIRBP, CISD1, CISD2, CIT, CKAP2
CKAP4, CKAP5, CKB, CKM, CKMT1A, CKMT2, CKS1B, CKS2, CLASP1, CLCA1, CLCA2, CLCA4, CLCC1, CLCF1, CLCN3, CLCN5, CLCN7, CLDN1, CLDN10, CLDN11, CLDN12, CLDN15, CLDN2, CLDN3, CLDN4, CLDN6, CLDN7, CLDN8, CLDND1, CLEC10A, CLEC11A, CLEC12A, CLEC3B, CLEC4A, CLIC1, CLIC2, CLIC3, CLIC4, CLIC5, CLIC6, CLINT1, CLIP1, CLMP, CLN3, CLN6, CLNS1A, CLPP, CLPTM1, CLPTM1L, CLRN3
CLSTN1, CLSTN2, CLSTN3, CLTA, CLTB, CLTC, CLTCL1, CLU, CLUH, CMAS, CMBL, CMC1, CMIP, CMPK1, CMSS1, CMTM4, CMTM6, CMTM7, CMTR1, CNBD2, CNBP, CNDP2, CNEP1R1, CNIH4, CNKSR3, CNN1, CNN2, CNN3, CNNM3, CNNM4, CNOT1, CNOT10, CNOT11, CNOT2, CNOT3, CNOT7, CNOT9, CNP, CNPY2, CNPY3, CNRIP1, CNTFR, CNTN1, CNTROB, COA3, COASY, COBL, COBLL1, COCH, COG1
COG2, COG3, COG4, COG5, COG6, COG7, COG8, COIL, COL10A1, COL11A1, COL11A2, COL12A1, COL14A1, COL15A1, COL16A1, COL17A1, COL18A1, COL19A1, COL1A1, COL1A2, COL21A1, COL22A1, COL23A1, COL24A1, COL25A1, COL26A1, COL27A1, COL2A1, COL3A1, COL4A1, COL4A2, COL4A5, COL4A6, COL5A1, COL5A2, COL5A3, COL6A1, COL6A2, COL6A3, COL7A1, COL8A1, COL9A1, COL9A3, COLEC10, COLGALT1, COMMD1, COMMD10, COMMD2, COMMD3, COMMD4
COMMD5, COMMD6, COMMD7, COMMD9, COMP, COMT, COMTD1, COPA, COPB1, COPB2, COPE, COPG1, COPG2, COPS2, COPS3, COPS4, COPS5, COPS6, COPS7A, COPS7B, COPS8, COPZ1, COQ4, COQ6, COQ9, CORO1A, CORO1B, CORO1C, CORO6, CORO7, COTL1, COX17, COX20, COX4I1, COX5A, COX5B, COX6B1, COX6C, COX7A2, COX7A2L, COX7C, CP, CPA4, CPD, CPE, CPED1, CPLX2, CPM, CPNE1, CPNE2
CPNE3, CPNE5, CPNE7, CPNE8, CPNE9, CPOX, CPPED1, CPQ, CPS1, CPSF1, CPSF2, CPSF3, CPSF6, CPSF7, CPT1A, CPT2, CPTP, CPVL, CPZ, CR1, CRABP1, CRABP2, CRACDL, CRACR2A, CRAMP1, CRAT, CRB1, CRB2, CRB3, CRCP, CREG1, CRHR2, CRIM1, CRIP1, CRIP2, CRISPLD1, CRK, CRKL, CRMP1, CRNKL1, CRNN, CROCC, CRTAC1, CRTAP, CRYAB, CRYBB1, CRYBG1, CRYBG3, CRYL1, CRYM
CRYZ, CS, CSAD, CSDE1, CSE1L, CSF1, CSF2RA, CSK, CSN1S1, CSN2, CSN3, CSNK1A1, CSNK1A1L, CSNK1D, CSNK1E, CSNK1G1, CSNK1G2, CSNK1G3, CSNK2A1, CSNK2A2, CSNK2A3, CSNK2B, CSPG4, CSPP1, CSRP1, CSRP2, CST1, CST3, CST4, CST6, CSTA, CSTB, CSTF1, CSTF2, CSTF3, CT45A2, CT55, CTAG1B, CTBP1, CTBP2, CTCFL, CTDSP1, CTDSPL, CTH, CTHRC1, CTNNA1, CTNNA2, CTNNA3, CTNNAL1, CTNNB1
CTNNBIP1, CTNNBL1, CTNND1, CTNND2, CTPS1, CTPS2, CTR9, CTSA, CTSB, CTSC, CTSD, CTSF, CTSG, CTSH, CTSK, CTSL, CTSS, CTSV, CTSZ, CTTN, CUBN, CUL1, CUL2, CUL3, CUL4A, CUL4B, CUL5, CUL9, CUTA, CWC22, CWC27, CXADR, CXCL1, CXCL12, CXCL16, CXCL5, CXCL6, CXCL8, CXCR4, CYB561D2, CYB5A, CYB5B, CYB5R1, CYB5R2, CYB5R3, CYBA, CYBB, CYBRD1, CYC1, CYCS
CYFIP1, CYFIP2, CYGB, CYLD, CYP2S1, CYP4F11, CYP51A1, CYRIA, CYRIB, CYS1, CYSRT1, CYSTM1, CYTH1, CYTH2, CYTH3, CYTL1, CZIB, DAAM1, DAAM2, DAB1, DAB2, DAD1, DAG1, DAGLB, DAP3, DAPP1, DARS1, DARS2, DAZAP1, DAZAP2, DBI, DBN1, DBNDD1, DBNL, DBT, DCAF1, DCAF16, DCAF6, DCAF7, DCBLD2, DCC, DCD, DCDC1, DCHS1, DCK, DCLK1, DCN, DCPS, DCT, DCTD
DCTN1, DCTN2, DCTN3, DCTN4, DCTN5, DCTN6, DCTPP1, DCUN1D1, DCUN1D3, DCUN1D5, DCXR, DDAH1, DDAH2, DDB1, DDI2, DDOST, DDR1, DDR2, DDRGK1, DDT, DDTL, DDX1, DDX17, DDX18, DDX19A, DDX19B, DDX20, DDX21, DDX23, DDX24, DDX25, DDX27, DDX28, DDX39A, DDX39B, DDX3X, DDX3Y, DDX42, DDX46, DDX47, DDX49, DDX5, DDX50, DDX54, DDX55, DDX56, DDX59, DDX6, DDX60, DECR1
DEF6, DEFA1B, DEFA5, DEGS1, DEK, DENND10, DENND1B, DENND2A, DENND2D, DENND3, DENND4A, DENND4C, DENR, DEPDC7, DEPTOR, DERA, DERL1, DES, DESI1, DFFA, DGAT1, DGCR2, DGKA, DHCR24, DHCR7, DHFR, DHFR2, DHPS, DHRS1, DHRS11, DHRS2, DHRS3, DHRS4, DHRS7, DHRS7B, DHX15, DHX16, DHX29, DHX30, DHX32, DHX36, DHX38, DHX57, DHX8, DHX9, DIABLO, DIAPH1, DIAPH2, DIAPH3, DICER1
DIMT1, DIP2A, DIP2B, DIP2C, DIRAS1, DIRAS2, DIRAS3, DIS3, DISP2, DIXDC1, DKC1, DKK1, DKK3, DLAT, DLD, DLG1, DLG2, DLG3, DLG4, DLG5, DLGAP4, DLL3, DLST, DMAP1, DMBT1, DMD, DMXL2, DNAAF1, DNAAF5, DNAH1, DNAH10, DNAH12, DNAH2, DNAH5, DNAH6, DNAH7, DNAH8, DNAH9, DNAI2, DNAJA1, DNAJA2, DNAJA3, DNAJA4, DNAJB1, DNAJB11, DNAJB12, DNAJB2, DNAJB3, DNAJB4, DNAJB6
DNAJB9, DNAJC1, DNAJC10, DNAJC11, DNAJC12, DNAJC13, DNAJC16, DNAJC19, DNAJC2, DNAJC28, DNAJC3, DNAJC5, DNAJC7, DNAJC8, DNAJC9, DNASE1L1, DNER, DNLZ, DNM1, DNM1L, DNM2, DNM3, DNMT1, DNMT3B, DNPEP, DNPH1, DNTTIP1, DOCK1, DOCK10, DOCK11, DOCK2, DOCK5, DOCK6, DOCK7, DOCK8, DOCK9, DOHH, DOLPP1, DOP1B, DPCD, DPEP1, DPF2, DPH5, DPM1, DPM3, DPP3, DPP4, DPP7, DPP9, DPY19L1
DPY30, DPYSL2, DPYSL3, DPYSL4, DRAP1, DRG1, DRG2, DSC1, DSC2, DSC3, DSCAM, DSCR4, DSG1, DSG2, DSG3, DSP, DST, DSTN, DTD1, DTNA, DTNB, DTX3L, DTX4, DTYMK, DUOX1, DUS3L, DUSP2, DUSP23, DUSP3, DUT, DYNC1H1, DYNC1I1, DYNC1I2, DYNC1LI1, DYNC1LI2, DYNC2H1, DYNLL1, DYNLL2, DYNLRB1, DYNLRB2, DYNLT1, DYNLT3, DYSF, E2F2, E2F7, E2F8, EBF2, EBI3, EBNA1BP2, EBP
ECE1, ECH1, ECHDC1, ECHDC3, ECHS1, ECI1, ECM1, ECM2, ECPAS, ECT2, EDAR, EDC3, EDC4, EDF1, EDIL3, EDN2, EDNRB, EEA1, EEF1A1, EEF1A2, EEF1B2, EEF1D, EEF1E1, EEF1G, EEF2, EEIG1, EEPD1, EFCAB5, EFCAB6, EFEMP1, EFEMP2, EFHD1, EFHD2, EFL1, EFNB1, EFNB2, EFNB3, EFR3A, EFR3B, EFTUD2, EGF, EGFL7, EGFL8, EGFR, EHBP1, EHBP1L1, EHD1, EHD2, EHD3, EHD4
EHHADH, EI24, EIF1, EIF1AD, EIF1AX, EIF1AY, EIF1B, EIF2A, EIF2AK2, EIF2AK3, EIF2B1, EIF2B2, EIF2B3, EIF2B4, EIF2B5, EIF2S1, EIF2S2, EIF2S3, EIF3A, EIF3B, EIF3C, EIF3CL, EIF3D, EIF3E, EIF3F, EIF3G, EIF3H, EIF3I, EIF3J, EIF3K, EIF3L, EIF3M, EIF4A1, EIF4A2, EIF4A3, EIF4B, EIF4E, EIF4E2, EIF4G1, EIF4G2, EIF4G3, EIF4H, EIF5, EIF5A, EIF5A2, EIF5AL1, EIF5B, EIF6, EIPR1, ELAC2
ELANE, ELAPOR1, ELAVL1, ELFN2, ELK3, ELL2, ELMO1, ELMO2, ELMO3, ELMOD2, ELOB, ELOC, ELOVL1, ELOVL5, ELP1, ELP2, ELP3, EMB, EMC1, EMC10, EMC2, EMC3, EMC4, EMC6, EMC7, EMC8, EMD, EMG1, EMID1, EMILIN1, EMILIN2, EML2, EML3, EML4, EML6, EMP3, EN2, ENAH, ENDOD1, ENG, ENO1, ENO2, ENO3, ENOPH1, ENPEP, ENPP1, ENPP3, ENPP4, ENPP6, ENTPD1
ENTPD2, ENTPD3, ENTPD8, ENTR1, ENTREP3, ENY2, EPB41, EPB41L1, EPB41L2, EPB41L3, EPB41L4B, EPB41L5, EPCAM, EPDR1, EPG5, EPHA1, EPHA10, EPHA2, EPHA3, EPHA4, EPHA5, EPHA6, EPHA7, EPHA8, EPHB1, EPHB2, EPHB3, EPHB4, EPHB6, EPHX1, EPHX2, EPN1, EPN3, EPPK1, EPRS1, EPS15, EPS15L1, EPS8, EPS8L1, EPS8L2, EPS8L3, EPX, ERAP1, ERAP2, ERAS, ERBB2, ERBB3, ERBB4, ERBIN, ERC1
ERCC6L, EREG, ERG28, ERGIC1, ERGIC2, ERGIC3, ERH, ERI1, ERI2, ERICH5, ERLIN1, ERLIN2, ERMN, ERMP1, ERO1A, ERP29, ERP44, ERRFI1, ERVK-19, ERVV-2, ESAM, ESCO1, ESCO2, ESD, ESRP1, ESYT1, ESYT2, ETF1, ETFA, ETFB, ETFDH, ETHE1, ETNK1, ETV7, EVA1A, EVA1B, EVI2B, EVL, EVPL, EWSR1, EXOC1, EXOC2, EXOC3, EXOC4, EXOC5, EXOC6, EXOC6B, EXOC7, EXOC8, EXOSC1
EXOSC10, EXOSC2, EXOSC3, EXOSC4, EXOSC5, EXOSC6, EXOSC7, EXOSC8, EXOSC9, EXPH5, EXT1, EZR, F10, F11R, F12, F13A1, F13B, F2, F2R, F2RL1, F3, F5, F8A3, F9, FAAH2, FABP1, FABP2, FABP3, FABP4, FABP5, FABP6, FABP7, FABP9, FADD, FAF1, FAF2, FAH, FAHD1, FAHD2A, FAM107B, FAM120A, FAM120B, FAM136A, FAM13B, FAM13C, FAM151A, FAM162A, FAM168A, FAM168B, FAM171A1
FAM171A2, FAM177A1, FAM180A, FAM181A, FAM186A, FAM20C, FAM210A, FAM234A, FAM241B, FAM3B, FAM3C, FAM50A, FAM83B, FAM83C, FAM83F, FAM91A1, FAM98A, FAM98B, FAN1, FANCI, FAP, FAR2, FARP1, FARP2, FARSA, FARSB, FAS, FASN, FAT1, FAT2, FAT3, FAT4, FAU, FBL, FBLL1, FBLN1, FBLN2, FBLN5, FBLN7, FBN1, FBN2, FBN3, FBP1, FBP2, FBXL12, FBXL20, FBXL8, FBXO2, FBXO6, FBXO7
FBXW11, FBXW7, FCAR, FCER1G, FCGBP, FCGR2A, FCHO1, FCHO2, FCN3, FCRLA, FCSK, FDCSP, FDFT1, FDPS, FDXR, FECH, FEN1, FER, FERMT1, FERMT2, FERMT3, FGA, FGB, FGD4, FGF19, FGF2, FGFBP1, FGFBP2, FGFR1, FGFR1OP2, FGFR2, FGFR4, FGFRL1, FGG, FGL1, FGR, FH, FHAD1, FHDC1, FHIT, FHL1, FHL2, FHL3, FHOD1, FIBIN, FIBP, FICD, FIS1, FJX1, FKBP10
FKBP11, FKBP15, FKBP1A, FKBP2, FKBP3, FKBP4, FKBP5, FKBP9, FLAD1, FLG, FLG2, FLII, FLNA, FLNB, FLNC, FLOT1, FLOT2, FLRT3, FLT1, FLT4, FLVCR1, FLVCR2, FMC1, FMN1, FMNL1, FMNL2, FMNL3, FMOD, FMR1, FN1, FN3K, FN3KRP, FNBP1, FNBP1L, FNDC1, FNTA, FOLH1, FOLR1, FOXN4, FOXO1, FRA10AC1, FRAS1, FREM2, FRG1, FRK, FRMD6, FRMD8, FRMPD1, FRRS1, FRS2
FRYL, FSCN1, FSIP2, FST, FSTL1, FSTL4, FTH1, FTL, FTO, FTSJ3, FUBP1, FUBP3, FUCA1, FUCA2, FUNDC1, FUOM, FUS, FUT3, FUT6, FUT8, FXN, FXR1, FXR2, FXYD2, FXYD3, FXYD6, FXYD7, FYB1, FYN, FZD2, FZD7, G3BP1, G3BP2, G6PD, GAA, GABARAP, GABARAPL2, GABRQ, GAK, GAL, GAL3ST1, GALC, GALE, GALK1, GALK2, GALM, GALNS, GALNT1, GALNT10, GALNT12
GALNT14, GALNT2, GALNT3, GALNT6, GALNT7, GAMT, GAN, GANAB, GAP43, GAPDH, GAPDHS, GAPVD1, GAR1, GARIN1B, GARIN2, GARS1, GART, GAS6, GAS7, GATAD2A, GATAD2B, GATD1, GATM, GBA1, GBA2, GBE1, GBF1, GBP1, GBP2, GC, GCA, GCC1, GCC2, GCDH, GCHFR, GCLC, GCLM, GCN1, GCNT3, GCSH, GDA, GDAP1, GDE1, GDF10, GDF15, GDI1, GDI2, GDPD3, GDPD5, GEMIN2
GEMIN4, GEMIN5, GEMIN7, GEN1, GET3, GET4, GFAP, GFI1, GFM1, GFM2, GFOD1, GFPT1, GFPT2, GFRA1, GFUS, GGA1, GGA2, GGACT, GGCT, GGCX, GGH, GGPS1, GGT1, GGT2P, GGT5, GHDC, GHITM, GHRH, GID8, GIGYF2, GIMAP5, GINS1, GINS2, GINS3, GINS4, GIPC1, GIPC2, GIPC3, GIT1, GIT2, GJA1, GJA10, GJA5, GJB1, GJB2, GJC1, GK3, GKAP1, GLA, GLB1
GLB1L, GLCE, GLDC, GLG1, GLIPR1, GLIPR2, GLMN, GLMP, GLO1, GLOD4, GLRX, GLRX3, GLRX5, GLS, GLT8D1, GLT8D2, GLTP, GLUD1, GLUD2, GLUL, GLYCTK, GLYR1, GM2A, GMDS, GMFB, GMFG, GMNN, GMPPA, GMPPB, GMPR, GMPS, GNA11, GNA12, GNA13, GNA14, GNA15, GNAI1, GNAI2, GNAI3, GNAL, GNAO1, GNAQ, GNAS, GNAT1, GNAT2, GNAT3, GNAZ, GNB1, GNB1L, GNB2
GNB3, GNB4, GNE, GNG10, GNG11, GNG12, GNG2, GNG4, GNG5, GNG7, GNGT2, GNL1, GNL3, GNPDA1, GNPDA2, GNPNAT1, GNPTG, GNS, GOLGA2, GOLGA3, GOLGA4, GOLGA6A, GOLGA6C, GOLGA6L4, GOLGA7, GOLGA7B, GOLGB1, GOLIM4, GOLM1, GOLM2, GOLPH3, GOLPH3L, GOLT1A, GOLT1B, GOPC, GORASP2, GOSR1, GOSR2, GOT1, GOT2, GP1BB, GP2, GPA33, GPAT2, GPAT4, GPC1, GPC2, GPC4, GPC6, GPD1
GPD1L, GPD2, GPHN, GPI, GPM6A, GPM6B, GPN1, GPN2, GPN3, GPNMB, GPR107, GPR119, GPR135, GPR143, GPR149, GPR158, GPR176, GPR180, GPR183, GPR39, GPR89A, GPR89B, GPRC5A, GPRC5B, GPRC5C, GPRIN1, GPRIN3, GPS1, GPT, GPT2, GPX1, GPX2, GPX3, GPX4, GPX7, GPX8, GRAP2, GRB2, GRB7, GREB1, GREB1L, GREM1, GREM2, GRHL2, GRHPR, GRIK1, GRIK3, GRIK5, GRIN2A, GRIPAP1
GRK2, GRK5, GRK6, GRM5, GRN, GRPEL1, GRPR, GRSF1, GRTP1, GRWD1, GSDMA, GSDMB, GSDMD, GSDME, GSE1, GSK3A, GSK3B, GSKIP, GSN, GSPT1, GSPT2, GSR, GSS, GSTA2, GSTK1, GSTM1, GSTM2, GSTM3, GSTM4, GSTM5, GSTO1, GSTP1, GSTT1, GSTT2, GSTT2B, GSTZ1, GTF2A2, GTF2B, GTF2E2, GTF2F1, GTF2I, GTF2IRD1, GTF3C3, GTF3C4, GTF3C5, GTPBP1, GTPBP4, GUCD1, GUK1, GULP1
GUSB, GYG1, GYPA, GYPC, GYS1, GZMB, H1-0, H1-1, H1-10, H1-2, H1-3, H1-4, H1-5, H1-6, H1-9P, H2AC1, H2AC12, H2AC14, H2AC15, H2AC18, H2AC20, H2AC21, H2AC25, H2AC4, H2AC6, H2AC7, H2AJ, H2AX, H2AZ1, H2AZ2, H2BC1, H2BC11, H2BC12, H2BC13, H2BC14, H2BC15, H2BC17, H2BC18, H2BC21, H2BC26, H2BC3, H2BC5, H2BC7, H2BC9, H3-3A, H3-4, H3-5, H3C11, H3C15, H4C4
H6PD, HAAO, HABP2, HACD3, HADH, HADHA, HADHB, HAGH, HAPLN1, HAPLN3, HARS1, HARS2, HAS1, HAS2, HAT1, HAUS1, HAUS2, HAUS6, HAUS7, HAUS8, HAVCR1, HBA2, HBB, HBD, HBE1, HBG1, HBG2, HBS1L, HBZ, HCAR1, HCCS, HCFC1, HCK, HCLS1, HDAC1, HDAC11, HDAC2, HDAC3, HDAC4, HDAC6, HDDC2, HDGF, HDGFL1, HDGFL2, HDHD2, HDHD3, HDHD5, HDLBP, HEATR1, HEATR3
HEATR5A, HEATR5B, HEATR6, HEBP1, HEBP2, HECTD1, HECTD3, HECW1, HEG1, HELZ, HELZ2, HEPH, HERC2, HERC3, HERC4, HERC5, HERC6, HES4, HEXA, HEXB, HEXIM1, HFE, HGD, HGFAC, HGH1, HGS, HHIP, HHIPL2, HIBADH, HIBCH, HIC2, HID1, HIF1AN, HIGD1A, HIKESHI, HINT1, HINT2, HINT3, HIP1, HIP1R, HIVEP3, HK1, HK2, HKDC1, HLA-A, HLA-B, HLA-C, HLA-DMB, HLA-DPB1, HLA-DQB1
HLA-DRA, HLA-DRB1, HLA-DRB3, HLA-DRB4, HLA-DRB5, HLA-E, HLA-F, HLA-G, HLA-H, HLF, HM13, HMBS, HMCES, HMCN1, HMCN2, HMGA1, HMGA2, HMGB1, HMGB2, HMGB3, HMGCL, HMGCS1, HMGN2, HMOX1, HMOX2, HNF4A, HNMT, HNRNPA0, HNRNPA1, HNRNPA1L2, HNRNPA2B1, HNRNPA3, HNRNPAB, HNRNPC, HNRNPCL1, HNRNPD, HNRNPDL, HNRNPF, HNRNPH1, HNRNPH2, HNRNPH3, HNRNPK, HNRNPL, HNRNPLL, HNRNPM, HNRNPR, HNRNPU, HNRNPUL1, HNRNPUL2, HOGA1
HOMER1, HOMER2, HOMER3, HOOK1, HOOK3, HP, HP1BP3, HPCAL1, HPGD, HPN, HPR, HPRT1, HPS5, HPX, HRAS, HRG, HRH1, HRNR, HS1BP3, HS3ST1, HS3ST3B1, HSD11B1, HSD17B10, HSD17B11, HSD17B12, HSD17B2, HSD17B4, HSD17B7, HSD17B8, HSD3B7, HSDL2, HSF2BP, HSP90AA1, HSP90AA4P, HSP90AB1, HSP90AB2P, HSP90B1, HSPA12A, HSPA13, HSPA14, HSPA1A, HSPA1B, HSPA1L, HSPA2, HSPA4, HSPA4L, HSPA5, HSPA6, HSPA8, HSPA9
HSPB1, HSPB6, HSPB7, HSPBP1, HSPD1, HSPE1, HSPG2, HSPH1, HTATIP2, HTATSF1, HTN1, HTRA1, HTRA2, HTRA3, HTT, HUNK, HUS1, HUWE1, HVCN1, HYAL1, HYAL2, HYCC1, HYOU1, HYPK, IAH1, IARS1, IARS2, ICAM1, ICAM2, ICAM3, ICAM5, ICE2, ID2B, IDE, IDH1, IDH2, IDH3A, IDH3B, IDI1, IDUA, IER3IP1, IFI16, IFI30, IFI35, IFI44, IFI44L, IFIT1, IFIT2, IFIT3, IFIT5
IFITM1, IFITM2, IFITM3, IFNGR1, IFRD1, IFT20, IFT22, IFT25, IFT27, IFT46, IFT57, IFT81, IFT88, IGBP1, IGF1R, IGF2, IGF2BP1, IGF2BP2, IGF2BP3, IGF2R, IGFALS, IGFBP2, IGFBP3, IGFBP4, IGFBP5, IGFBP6, IGFBP7, IGHA1, IGHA2, IGHG1, IGHG2, IGHM, IGHMBP2, IGHV1-69, IGHV3-23, IGKC, IGKV3-20, IGLL1, IGLL5, IGSF10, IGSF3, IGSF8, IK, IKBIP, IKBKB, IKBKG, IKZF3, IL10RB, IL13RA1, IL13RA2
IL17RA, IL18, IL1RAP, IL1RAPL1, IL26, IL33, IL36G, IL4I1, IL4R, IL6R, IL6ST, IL7R, ILF2, ILF3, ILK, ILKAP, ILVBL, IMMT, IMP3, IMP4, IMPA1, IMPA2, IMPDH1, IMPDH2, INA, INAVA, INCENP, INF2, INHBA, INHBB, INHBE, INMT, INO80, INPP1, INPP4B, INPP5A, INPP5D, INPPL1, INSR, INTS2, INTS4, INTS5, INTS9, INVS, IPO11, IPO13, IPO4, IPO5, IPO7, IPO8
IPO9, IQCN, IQGAP1, IQGAP2, IQGAP3, IRAG1, IRAG2, IRAK1, IREB2, IRF2BP2, IRF3, IRF5, IRGQ, IRS2, ISG15, ISG20, ISOC1, ISOC2, IST1, ISYNA1, ITCH, ITFG1, ITGA1, ITGA11, ITGA2, ITGA2B, ITGA3, ITGA4, ITGA5, ITGA6, ITGA7, ITGA8, ITGA9, ITGAL, ITGAM, ITGAV, ITGAX, ITGB1, ITGB1BP1, ITGB2, ITGB3, ITGB3BP, ITGB4, ITGB5, ITGB6, ITGB7, ITGB8, ITGBL1, ITIH1, ITIH2
ITIH3, ITIH4, ITIH5, ITIH6, ITLN1, ITM2A, ITM2B, ITM2C, ITPA, ITPK1, ITPKB, ITPR1, ITPR2, ITPR3, ITPRID1, ITPRID2, ITPRIPL2, ITSN1, ITSN2, IVL, JAG1, JAGN1, JAK1, JAK2, JAK3, JAKMIP3, JAM3, JCHAIN, JMJD1C, JMJD7, JOSD1, JOSD2, JPT1, JPT2, JUNB, JUP, KANK1, KANK2, KANK3, KANSL1, KARS1, KATNA1, KATNAL1, KATNAL2, KATNIP, KBTBD4, KCMF1, KCNAB2, KCNAB3, KCNB1
KCNC2, KCNE1, KCNH2, KCNH4, KCNH8, KCNK6, KCNMA1, KCNN4, KCNQ1, KCNQ2, KCT2, KCTD12, KCTD14, KCTD3, KCTD5, KCTD6, KDELR1, KDELR2, KDF1, KDM1A, KDM2B, KDM3A, KDM7A, KDM8, KDR, KDSR, KEAP1, KGD4, KHDRBS1, KHSRP, KIAA0040, KIAA0319, KIAA0319L, KIAA0586, KIAA0825, KIAA1217, KIAA1549, KIAA1549L, KIAA1671, KIAA2013, KIDINS220, KIF11, KIF12, KIF13A, KIF13B, KIF14, KIF15, KIF16B, KIF18A, KIF1A
KIF1C, KIF20A, KIF20B, KIF21B, KIF23, KIF26A, KIF2A, KIF2C, KIF3A, KIF3B, KIF4A, KIF4B, KIF5A, KIF5B, KIF5C, KIF6, KIFAP3, KIFBP, KIFC3, KIN, KIR3DL2, KIRREL1, KISS1, KIT, KIZ, KLC1, KLC2, KLC4, KLF5, KLHDC8A, KLHL13, KLHL15, KLHL17, KLHL28, KLHL33, KLK1, KLK10, KLK3, KLK6, KLKB1, KLRG2, KMT2A, KNDC1, KNG1, KNTC1, KPLCE, KPNA1, KPNA2, KPNA3, KPNA4
KPNA5, KPNA6, KPNB1, KPRP, KRAS, KRIT1, KRR1, KRT1, KRT10, KRT12, KRT13, KRT14, KRT15, KRT16, KRT17, KRT18, KRT19, KRT2, KRT20, KRT23, KRT24, KRT25, KRT27, KRT28, KRT3, KRT31, KRT32, KRT33B, KRT34, KRT35, KRT36, KRT37, KRT38, KRT4, KRT5, KRT6A, KRT6B, KRT6C, KRT7, KRT71, KRT72, KRT73, KRT74, KRT75, KRT76, KRT77, KRT78, KRT79, KRT8, KRT80
KRT81, KRT82, KRT84, KRT85, KRT86, KRT87P, KRT9, KRTAP10-9, KRTAP13-2, KRTAP26-1, KRTAP3-2, KRTAP3-3, KRTAP4-4, KRTCAP2, KRTCAP3, KSR2, KTN1, KYAT3, KYNU, L1CAM, L2HGDH, LACRT, LACTB, LACTB2, LAD1, LAGE3, LAIR1, LALBA, LAMA1, LAMA2, LAMA3, LAMA4, LAMA5, LAMB1, LAMB2, LAMB3, LAMC1, LAMC2, LAMP1, LAMP2, LAMTOR1, LAMTOR2, LAMTOR3, LAMTOR4, LAMTOR5, LANCL1, LANCL2, LAP3, LAPTM4A, LAPTM4B
LAPTM5, LARGE1, LARGE2, LARP1, LARP4B, LARP7, LARS1, LASP1, LAT, LAT2, LAYN, LBP, LBR, LCA5L, LCAT, LCK, LCLAT1, LCMT1, LCN1, LCN1P1, LCN2, LCP1, LDAF1, LDHA, LDHAL6B, LDHB, LDLR, LDLRAP1, LDOC1, LEFTY1, LEFTY2, LEMD2, LEPROT, LEPROTL1, LETM1, LFNG, LGALS1, LGALS12, LGALS3, LGALS3BP, LGALS4, LGALS7B, LGALS8, LGALS9, LGALS9B, LGALSL, LGI2, LGI3, LGMN, LGR4
LGR5, LHFPL2, LHPP, LIG1, LIG3, LILRA6, LILRB1, LILRB2, LILRB3, LIMA1, LIMD2, LIME1, LIMK1, LIMS1, LIMS4, LIN7A, LIN7B, LIN7C, LINC00587, LIPA, LIPE, LIPG, LIPH, LIPM, LITAF, LLGL1, LLGL2, LMAN1, LMAN2, LMAN2L, LMBRD1, LMBRD2, LMF2, LMLN, LMNA, LMNB1, LMNB2, LMO7, LMOD1, LNPEP, LNPK, LONP1, LOX, LOXHD1, LOXL1, LOXL2, LOXL3, LOXL4, LPAR1, LPAR2
LPCAT1, LPCAT2, LPCAT3, LPIN2, LPL, LPO, LPP, LPXN, LRATD1, LRATD2, LRBA, LRCH1, LRCH4, LRFN1, LRIG1, LRP1, LRP10, LRP1B, LRP2, LRP4, LRP5, LRP6, LRP8, LRPAP1, LRPPRC, LRR1, LRRC1, LRRC15, LRRC17, LRRC19, LRRC20, LRRC26, LRRC32, LRRC40, LRRC43, LRRC47, LRRC57, LRRC59, LRRC71, LRRC75A, LRRC8A, LRRC8C, LRRC8D, LRRC8E, LRRC9, LRRD1, LRRFIP1, LRRFIP2, LRRK2, LRRN1
LRRN4, LRSAM1, LRWD1, LSAMP, LSM1, LSM12, LSM14A, LSM14B, LSM2, LSM3, LSM4, LSM5, LSM6, LSM7, LSP1, LSR, LSS, LST1, LTA4H, LTBP1, LTBP2, LTBP3, LTBP4, LTBR, LTF, LTN1, LTV1, LUC7L, LUC7L2, LUC7L3, LUM, LURAP1L, LXN, LY6D, LY6E, LY75, LYAR, LYN, LYNX1, LYPD1, LYPD2, LYPD3, LYPLA1, LYPLA2, LYPLAL1, LYRM4, LYZ, LZIC, LZTFL1, LZTS1
LZTS3, M6PR, MACC1, MACF1, MACO1, MACROD1, MACROH2A1, MACROH2A2, MAD2L1BP, MADD, MAEA, MAFF, MAGEA10, MAGEA11, MAGEA4, MAGEB2, MAGEB5, MAGEC1, MAGEC2, MAGED2, MAGED4, MAGEE1, MAGI1, MAGOH, MAGOHB, MAGT1, MAIP1, MAK16, MAL2, MAMDC2, MAN1A1, MAN1A2, MAN1B1, MAN2A1, MAN2B1, MAN2B2, MANBA, MANF, MAOA, MAP1B, MAP1LC3A, MAP1LC3B, MAP1LC3B2, MAP1S, MAP2, MAP2K1, MAP2K2, MAP2K3, MAP2K4, MAP3K20
MAP3K6, MAP4, MAP4K3, MAP4K4, MAP4K5, MAP6, MAP6D1, MAP7, MAP7D1, MAP7D2, MAPK1, MAPK10, MAPK11, MAPK13, MAPK14, MAPK15, MAPK1IP1L, MAPK3, MAPK8, MAPK9, MAPKAP1, MAPKAPK3, MAPKAPK5, MAPKBP1, MAPRE1, MAPRE2, MAPRE3, MARCKS, MARCKSL1, MARK2, MARK3, MARK4, MARS1, MARVELD1, MARVELD2, MARVELD3, MASP1, MAST4, MAT1A, MAT2A, MAT2B, MATN2, MATN3, MATR3, MAVS, MB, MBD2, MBD3, MBLAC2, MBNL1
MBOAT2, MBOAT7, MBP, MBTPS1, MCAM, MCCC2, MCF2L2, MCFD2, MCM2, MCM3, MCM4, MCM5, MCM6, MCM7, MCM8, MCRIP2, MCTS1, MCU, MDC1, MDH1, MDH2, MDK, MDM1, MDN1, MDP1, ME1, ME2, MEAK7, MED1, MED10, MED11, MED12L, MED13, MED15, MED17, MED18, MED20, MED21, MED22, MED23, MED24, MED30, MED31, MED4, MED8, MEF2A, MEF2C, MEF2D, MEGF10, MEGF8